MNXR204092: reaction in the MetaNetX namespace

Reaction: 4-Aminobenzoyl-(beta)-alanine (MNXM151120) [side 1] = 4-Aminobenzoyl-(beta)-alanine (MNXM151120) [side 2]
Mass and charge balanced. Transport between compartments.

The same reaction in each source database:
- VMH ABZ_ALA_Btex: 4-Aminobenzoyl-Beta-Alanine [extracellular] => 4-Aminobenzoyl-Beta-Alanine [periplasm]
